MNXR120816: reaction in the MetaNetX namespace

Reaction: dTDP-beta-L-rhamnose (MNXM1106112) + methylparaben (MNXM61797) = dTDP (MNXM152) + 4-O-(alpha-L-rhamnopyranosyl)-hydroxybenzoate methyl ester (MNXM164315) + H(+) (MNXM1)
Mass and charge balanced.
Compounds:
- dTDP-beta-L-rhamnose (MNXM1106112; chebi:57510), C16H24N2O15P2, charge -2, SMILES CC1=CN([C@H]2C[C@H](O)[C@@H](COP(=O)([O-])OP(=O)([O-])O[C@H]3O[C@@H](C)[C@H](O)[C@@H](O)[C@H]3O)O2)C(=O)NC1=O
- methylparaben (MNXM61797; chebi:31835), C8H8O3, charge 0, SMILES COC(=O)C1=CC=C(O)C=C1
- dTDP (MNXM152; chebi:58369), C10H13N2O11P2, charge -3, SMILES CC1=CN([C@H]2C[C@H](O)[C@@H](COP(=O)([O-])OP(=O)([O-])[O-])O2)C(=O)NC1=O
- 4-O-(alpha-L-rhamnopyranosyl)-hydroxybenzoate methyl ester (MNXM164315; metacycM:CPD-18690), C14H18O7, charge 0, SMILES COC(=O)C1=CC=C(O[C@@H]2O[C@@H](C)[C@H](O)[C@@H](O)[C@H]2O)C=C1
- H(+) (MNXM1; mnx:PROTON), H, charge 1, SMILES [H+]
EC numbers: 2.4.1.M3

The same reaction in each source database:
- MetaCyc RXN-17292: methylparaben + dTDP-beta-L-rhamnose => 4-O-(alpha-L-rhamnopyranosyl)-hydroxybenzoate methyl ester + dTDP + H+
- ModelSEED rxn42593: dTDP-rhamnose + 4-hydroxybenzoate methyl ester = dTDP + 4-O-(alpha-L-rhamnopyranosyl)-hydroxybenzoate methyl ester
